Candidate Homo sapiens genes, from OCR of the figure and alias matching: STAT5A, STAT4, STAT3, JAK2, STAT6, STAT2, STAT1, STAT5B, TYK2, PTPN1, JAK1, JAK3

Caption: Mechanism of activation and inhibition of Janus kinases and signal transducer and activator transcription (JAK/STAT) pathway. Upon activator cytokine binding to its receptor on cell surface (e.g., IL-6 receptor), JAK/STATpathway is activated (left) leading to sequential cell response. Inhibition of signaling process (right) is induced by a particularly inhibitory cytokine, JAK degradation through ubiquitin-proteasome system (Ub), dephosphorylation by cytoplasmic PTP1B or nuclear phosphatase (NPTP), or by inhibition the dimerization of STAT (adapted with modification from Escandell et al.,2008).
Paper: Cucurbitacins – A Promising Target for Cancer Therapy. Abdullah A. Alghasham. Int J Health Sci (Qassim). 2013 Jan;7(1):77-89. PMC3612419, F2
Pathway figure: Mechanism of activation and inhibition of Janus kinases and signal transducer and activator transcription (JAK/STAT) pathway
